A compound

Properties:
* Formula: C11H19N3O7S
* Exact mass: 337.0944
* Mol weight: 337.35

Reactions:
* Glutathione + Formaldehyde <=> this compound (R06982, EC 4.4.1.22)
* this compound + NAD+ <=> S-Formylglutathione + NADH + H+ (R06983, EC 1.1.1.284)
* this compound + NADP+ <=> S-Formylglutathione + NADPH + H+ (R07140, EC 1.1.1.284)

Pathways:
* Methane metabolism (map00680)
* Metabolic pathways (map01100)
* Microbial metabolism in diverse environments (map01120)

Name of this compound: S-(Hydroxymethyl)glutathione
KEGG compound C14180

Cross-references:
* CAS: 32260-87-0
* PubChem: 7846992
* PDB-CCD: AHE[PDBj]
* NIKKAJI: J634.596D
